Curated chemical-gene interactions, Comparative Toxicogenomics Database
Organism: Pusa sibirica

The compound results in increased activity of protein:
- NR1I3 (PMID 19746742)

Compound: hexabromocyclododecane (MeSH C089796)
